dme-miR-312-3p
Drosophila melanogaster, miRTarBase

Content: experimentally tested microRNA to target interactions; genes are those of the organism named

Repressed targets with strong evidence (5):
- arm (armadillo): Luciferase reporter assay, Western blot (site auguuugcaauagaa); PMID 23821034
- CrebA (Cyclic-AMP response element binding protein A): Luciferase reporter assay; PMID 15943864
- imd (immune deficiency): Luciferase reporter assay, qRT-PCR (site GAACACGGGAUAUAUGUGCAAUA); PMID 38790230
- pan (pangolin): Luciferase reporter assay, Western blot (site auaagugcaauaauuauua); PMID 23821034
- ttk (tramtrack): Luciferase reporter assay; PMID 15943864
